3-amino-2,4-dihydroxybenzoyl-CoA (cpd45908) in ModelSEED biochemistry

formula C28H37N8O19P3S, charge -4, mass 914.624; SMILES CC(C)(COP(=O)([O-])OP(=O)([O-])OC[C@H]1O[C@@H](n2cnc3c(N)ncnc32)[C@H](O)[C@@H]1OP(=O)([O-])[O-])[C@@H](O)C(=O)NCCC(=O)NCCSC(=O)c1ccc(O)c(N)c1O; InChIKey CYDDQQUKRMHSPD-BIEWRJSYSA-J

Synonyms: 3-amino-2,4-dihydroxybenzoyl-S-CoA; 3-amino-2,4-dihydroxybenzoyl-coenzyme A

MetaCyc CPD-23565

Formed in:
- ATP + CoA + 3-amino-2,4-dihydroxybenzoate <=> PPi + AMP + 3-amino-2,4-dihydroxybenzoyl-CoA (rxn60000)
Consumed in:
- H2O + 3-amino-2,4-dihydroxybenzoyl-CoA + a thiocarboxylated [sulfur-carrier protein with a C-terminal Gly-Gly] <=> CoA + H+ + 3-amino-2,4-dihydroxybenzoylsulfanide + a sulfur-carrier protein with a C-terminal Gly-Gly (rxn57669)